A human signalling or metabolic network element (an asterisk marks a variant)

Definition:
THF+Formimino-Glu -- FTCD -> 5-Formimino-THF+Glu

Steps:
1) THF+Formimino-Glu (Tetrahydrofolate+N-Formimino-L-glutamate) is converted or moved to 5-Formimino-THF+Glu (5-Formiminotetrahydrofolate+L-Glutamate) by FTCD.

Metabolites:
  Tetrahydrofolate (C00101)
  N-Formimino-L-glutamate (C00439)
  5-Formiminotetrahydrofolate (C00664)
  L-Glutamate (C00025)

Genes:
  FTCD; formimidoyltransferase cyclodeaminase (GeneID 10841)

This network is Histidine degradation 2.
KEGG network element N01728, Homo sapiens
Type: Reference

Network maps:
  Histidine metabolism (nt06037)

Pathways:
  Histidine metabolism (hsa00340)
  One carbon pool by folate (hsa00670)

References:
  Hilton JF et al. The molecular basis of glutamate formiminotransferase deficiency. Hum Mutat 22:67-73 (2003) PMID:12815595
